10-Formyltetrahydrofolate (cpd00201) in ModelSEED biochemistry

formula C20H21N7O7, charge -2, mass 471.0; SMILES Nc1nc2c(c(=O)[nH]1)N[C@@H](CN(C=O)c1ccc(C(=O)N[C@@H](CCC(=O)[O-])C(=O)[O-])cc1)CN2; InChIKey AUFGTPPARQZWDO-YPMHNXCESA-L

Synonyms: (6S)-10-formyltetrahydrofolate; 10-Formyl-THF; 10-formyl-H4PteGlu1; 10-formyl-THF; 10-formyl-THF mono-L-glutamate; 10-formyl-tetrahydrofolate; 10-formyl-tetrahydrofolate mono-L-glutamate; 10-formyltetrahydrofolate dianion

KEGG C00234; MetaCyc 10-FORMYL-THF; ChEBI 57454; BiGG 10fthf

Formed in:
- ATP + Formate + Tetrahydrofolate <=> ADP + Phosphate + 10-Formyltetrahydrofolate (rxn00690, EC 6.3.4.3)
- H2O + ATP + 5-Formyltetrahydrofolate => ADP + Phosphate + H+ + 10-Formyltetrahydrofolate (rxn01209)
- H2O + 5-10-Methenyltetrahydrofolate <=> H+ + 10-Formyltetrahydrofolate (rxn01211, EC 3.5.4.9)
- H+ + Tetrahydrofolate => 10-Formyltetrahydrofolate (rxn09356)
- O2 + ADP + Phosphate + H+ + 5-Methyltetrahydrofolate => 2 H2O + ATP + 10-Formyltetrahydrofolate (rxn13150)
- 10-Formyltetrahydrofolate [inside] <=> 10-Formyltetrahydrofolate [outside] (rxn31828)
- H2O + 5-Methyltetrahydrofolate => 4 H+ + 10-Formyltetrahydrofolate (rxn34053, EC 3.5.4.9)
Consumed in:
- H2O + NADP + 10-Formyltetrahydrofolate => NADPH + CO2 + H+ + Tetrahydrofolate (rxn00688, EC 1.5.1.6)
- H2O + 10-Formyltetrahydrofolate => Formate + H+ + Tetrahydrofolate (rxn00691, EC 3.5.1.10)
- ATP + L-Glutamate + 10-Formyltetrahydrofolate <=> ADP + Phosphate + H+ + 10-Formyl-THF-L-glutamate (rxn01210, EC 6.3.2.12, 6.3.2.17)
- 10-Formyltetrahydrofolate + GAR <=> H+ + Tetrahydrofolate + N-Formyl-GAR (rxn03004, EC 2.1.2.2)
- 10-Formyltetrahydrofolate + AICAR <=> Tetrahydrofolate + FAICAR (rxn03137, EC 2.1.2.3)
- 10-Formyltetrahydrofolate + L-Methionyl-tRNA <=> H+ + Tetrahydrofolate + N-Formylmethionyl-tRNA (rxn06538, EC 2.1.2.9)
- 10-Formyltetrahydrofolate + UDP-L-Ara4N <=> H+ + Tetrahydrofolate + UDP-L-Ara4FN (rxn07475, EC 2.1.2.13)
- 10-Formyltetrahydrofolate + uridine 5''-diphospho- <=> Tetrahydrofolate + uridine 5''-diphospho-one (rxn10381)
- H2O + 10-Formyltetrahydrofolate + L-Methionyl-tRNA <=> Tetrahydrofolate + 10-formylmethionyl-tRNA(met) (rxn11129)
- L-Tyrosine + 10-Formyltetrahydrofolate <=> H+ + Tetrahydrofolate + N-Formyl-L-tyrosine (rxn13410)
- 10-Formyltetrahydrofolate + L-methionyl-tRNAfmet <=> H+ + Tetrahydrofolate + N-formyl-L-methionyl-tRNAfmet (rxn20195, EC 2.1.2.9)
- 10-Formyltetrahydrofolate + N5-hydroxy-L-ornithine <=> Tetrahydrofolate + N5-formyl-N5-hydroxy-L-ornithine (rxn21418)
- 10-Formyltetrahydrofolate => Formate + Tetrahydrofolate (rxn30670)
- 10-Formyltetrahydrofolate + 5-Phospho-D-Ribosyl-Glycinemide <=> Tetrahydrofolate + N-Formyl-GAR (rxn34054)
- 10-Formyltetrahydrofolate + dTDP-4-amino-4,6-dideoxy-D-glucose <=> H+ + Tetrahydrofolate + dTDP-4-formamido-4,6-dideoxy-alpha-D-glucose (rxn53624)
- 10-Formyltetrahydrofolate + 4-amino-4,6-dideoxy-D-mannose <=> H+ + Tetrahydrofolate + GDP-N-formyl-alpha-D-perosamine (rxn56556)